One subsystem of Kluyveromyces_marxianus-GEM, a genome-scale metabolic model of Kluyveromyces marxianus: 12 reactions and 7 genes.

1. (1R,2S)-1-hydroxybutane-1,2,4-tricarboxylate:NAD+ oxidoreductase (decarboxylating), EC 1.1.1.87, 1.1.1.286
   homoisocitrate + NAD → 2-oxoadipic acid + CO2 + NADH  (cytoplasm)
   Genes: LYS12 [KLMA_80130]

2. L-2-aminoadipate:2-oxoglutarate aminotransferase, EC 2.6.1.39
   2-oxoglutarate + L-2-aminoadipate ⇌ 2-oxoadipic acid + L-glutamate  (cytoplasm)
   Genes: KLMA_20431

3. N6-(L-1,3-Dicarboxypropyl)-L-lysine:NADP+ oxidoreductase, EC 1.5.1.10
   H2O + L-saccharopine + NADP(+) ⇌ H+ + L-allysine + L-glutamate + NADPH  (cytoplasm)
   Genes: LYS9 [KLMA_40016]

4. (1R,2S)-1-hydroxybutane-1,2,4-tricarboxylate:NAD+ oxidoreductase (decarboxylating), EC 1.1.1.87, 1.1.1.286
   homoisocitrate + NAD → 2-oxoadipic acid + CO2 + NADH  (mitochondrion)
   Genes: LYS12 [KLMA_80130]

5. acetyl-CoA:2-oxoglutarate C-acetyltransferase (thioester-hydrolysing, carboxymethyl forming), EC 2.3.3.14
   2-oxoglutarate + acetyl-CoA + H2O → CoA + H+ + homocitrate  (mitochondrion)
   Genes: LYS21 [KLMA_10771] or LYS21 [KLMA_60493]

6. 2-Hydroxybutane-1,2,4-tricarboxylate hydro-lyase
   homocitrate ⇌ but-1-ene-1,2,4-tricarboxylic acid + H2O  (mitochondrion)
   Genes: LYS4 [KLMA_30527]

7. Homoisocitrate hydro-lyase, EC 4.2.1.36
   homoisocitrate ⇌ but-1-ene-1,2,4-tricarboxylic acid + H2O  (mitochondrion)
   Genes: LYS4 [KLMA_30527]

8. N6-(L-1,3-Dicarboxypropyl)-L-lysine:NAD+ oxidoreductase (L-lysine-forming), EC 1.5.1.7
   H2O + L-saccharopine + NAD ⇌ 2-oxoglutarate + H+ + L-lysine + NADH  (cytoplasm)
   Genes: LYS1 [KLMA_40368]

9. acetyl-CoA:2-oxoglutarate C-acetyltransferase (thioester-hydrolysing, carboxymethyl forming), EC 2.3.3.14
   2-oxoglutarate + acetyl-CoA + H2O → CoA + H+ + homocitrate  (cytoplasm)
   Genes: LYS21 [KLMA_10771] or LYS21 [KLMA_60493]

10. L-2-aminoadipate-6-semialdehyde:NAD(P)+ 6-oxidoreductase;, EC 1.2.1.31
   ATP + L-2-aminoadipate → diphosphate + L-2-aminoadipate adenylate  (cytoplasm)
   Genes: LYS2 [KLMA_80299]

11. L-2-Aminoadipate-6-semialdehyde:NAD(P)+ 6-oxidoreductase, EC 1.2.1.31
   holo-Lys2 + L-2-aminoadipate adenylate ⇌ alpha-aminoadipoyl-S-acyl enzyme + AMP  (cytoplasm)
   Genes: LYS2 [KLMA_80299]

12. L-2-Aminoadipate-6-semialdehyde:NAD(P)+ 6-oxidoreductase, EC 1.2.1.31
   alpha-aminoadipoyl-S-acyl enzyme + H+ + NADPH → holo-Lys2 + L-allysine + NADP(+)  (cytoplasm)
   Genes: LYS2 [KLMA_80299]

Genes: LYS12, LYS21, LYS1, KLMA_20431, LYS9, LYS2, LYS4

Subsystem: Lysine biosynthesis